A mathematical model (Saccharomyces cerevisiae)

149. histidinol-phosphatase: L-histidinol phosphate [intracellular] + water [intracellular] <=> L-histidinol [intracellular] + phosphate [intracellular]
   modifiers: L-histidinol [intracellular], L-histidinol phosphate [intracellular], phosphate [intracellular], water [intracellular]
   rate = intracellular * function_149(Keq_r_0576, Vmax_r_0576, intracellular, kmp_s_0915r_0576, kmp_s_1207r_0576, kms_s_0916r_0576, kms_s_1434_br_0576, s_0915, s_0916, s_1207, s_1434_b)
   with Keq_r_0576 = 1.1, Vmax_r_0576 = 0.32109, kmp_s_0915r_0576 = 0.549, kmp_s_1207r_0576 = 0.549, kms_s_0916r_0576 = 0.549, kms_s_1434_br_0576 = 0.549
   GENE_ASSOCIATION:YFR025C
150. histidinol-phosphate transaminase: 3-(imidazol-4-yl)-2-oxopropyl dihydrogen phosphate [intracellular] + L-glutamate [intracellular] <=> 2-oxoglutarate [intracellular] + L-histidinol phosphate [intracellular]
   modifiers: 2-oxoglutarate [intracellular], 3-(imidazol-4-yl)-2-oxopropyl dihydrogen phosphate [intracellular], L-glutamate [intracellular], L-histidinol phosphate [intracellular]
   rate = intracellular * function_150(Keq_r_0577, Vmax_r_0577, intracellular, kmp_s_0185r_0577, kmp_s_0916r_0577, kms_s_0212r_0577, kms_s_0899r_0577, s_0185, s_0212, s_0899, s_0916)
   with Keq_r_0577 = 1.1, Vmax_r_0577 = 0.32109, kmp_s_0185r_0577 = 0.549, kmp_s_0916r_0577 = 0.549, kms_s_0212r_0577 = 0.549, kms_s_0899r_0577 = 0.549
   GENE_ASSOCIATION:YIL116W
151. homoacontinate hydratase: but-1-ene-1,2,4-tricarboxylic acid [intracellular] + water [intracellular] <=> homoisocitrate(3-) [intracellular]
   modifiers: but-1-ene-1,2,4-tricarboxylic acid [intracellular], homoisocitrate(3-) [intracellular], water [intracellular]
   rate = intracellular * function_151(Keq_r_0581, Vmax_r_0581, intracellular, kmp_s_0800r_0581, kms_s_0468r_0581, kms_s_1434_br_0581, s_0468, s_0800, s_1434_b)
   with Keq_r_0581 = 2.00364, Vmax_r_0581 = 0.731504, kmp_s_0800r_0581 = 0.549, kms_s_0468r_0581 = 0.549, kms_s_1434_br_0581 = 0.549
   GENE_ASSOCIATION:YDR234W
152. homocitrate synthase: 2-oxoglutarate [intracellular] + acetyl-CoA [intracellular] + water [intracellular] <=> coenzyme A [intracellular] + H+ [intracellular] + homocitrate(3-) [intracellular]
   modifiers: 2-oxoglutarate [intracellular], acetyl-CoA [intracellular], coenzyme A [intracellular], H+ [intracellular], homocitrate(3-) [intracellular], water [intracellular]
   rate = intracellular * function_152(Keq_r_0582, Vmax_r_0582, intracellular, kmp_s_0514r_0582, kmp_s_0763_br_0582, kmp_s_0798r_0582, kms_s_0185r_0582, kms_s_0380r_0582, kms_s_1434_br_0582, s_0185, s_0380, s_0514, s_0763_b, s_0798, s_1434_b)
   with Keq_r_0582 = 1.1, Vmax_r_0582 = 2.1945, kmp_s_0514r_0582 = 0.549, kmp_s_0763_br_0582 = 0.549, kmp_s_0798r_0582 = 0.549, kms_s_0185r_0582 = 0.549, kms_s_0380r_0582 = 0.549, kms_s_1434_br_0582 = 0.549
   GENE_ASSOCIATION: or (YDL131W or YDL182W)
153. homoisocitrate dehydrogenase: homoisocitrate(3-) [intracellular] + NAD(+) [intracellular] <=> 2-oxaloglutaric acid [intracellular] + H+ [intracellular] + NADH [intracellular]
   modifiers: 2-oxaloglutaric acid [intracellular], H+ [intracellular], homoisocitrate(3-) [intracellular], NAD(+) [intracellular], NADH [intracellular]
   rate = intracellular * function_153(Keq_r_0585, Vmax_r_0585, intracellular, kmp_s_0180r_0585, kmp_s_0763_br_0585, kmp_s_1087r_0585, kms_s_0800r_0585, kms_s_1082r_0585, s_0180, s_0763_b, s_0800, s_1082, s_1087)
   with Keq_r_0585 = 0.0348439, Vmax_r_0585 = 1.60929, kmp_s_0180r_0585 = 0.549, kmp_s_0763_br_0585 = 0.549, kmp_s_1087r_0585 = 0.0867353, kms_s_0800r_0585 = 0.549, kms_s_1082r_0585 = 1.50326
   GENE_ASSOCIATION:YIL094C
154. homoserine dehydrogenase (NADH): H+ [intracellular] + L-aspartate 4-semialdehyde [intracellular] + NADH [intracellular] <=> L-homoserine [intracellular] + NAD(+) [intracellular]
   modifiers: H+ [intracellular], L-aspartate 4-semialdehyde [intracellular], L-homoserine [intracellular], NAD(+) [intracellular], NADH [intracellular]
   rate = intracellular * function_154(Keq_r_0586, Vmax_r_0586, intracellular, kmp_s_0919r_0586, kmp_s_1082r_0586, kms_s_0763_br_0586, kms_s_0886r_0586, kms_s_1087r_0586, s_0763_b, s_0886, s_0919, s_1082, s_1087)
   with Keq_r_0586 = 34.7263, Vmax_r_0586 = 9.81316, kmp_s_0919r_0586 = 0.549, kmp_s_1082r_0586 = 1.50326, kms_s_0763_br_0586 = 0.549, kms_s_0886r_0586 = 0.549, kms_s_1087r_0586 = 0.0867353
   GENE_ASSOCIATION:YJR139C
155. homoserine kinase: ATP [intracellular] + L-homoserine [intracellular] <=> ADP [intracellular] + H+ [intracellular] + O-phospho-L-homoserine [intracellular]
   modifiers: ADP [intracellular], ATP [intracellular], H+ [intracellular], L-homoserine [intracellular], O-phospho-L-homoserine [intracellular]
   rate = intracellular * function_155(Keq_r_0588, Vmax_r_0588, intracellular, kmp_s_0400r_0588, kmp_s_0763_br_0588, kmp_s_1122r_0588, kms_s_0446r_0588, kms_s_0919r_0588, s_0400, s_0446, s_0763_b, s_0919, s_1122)
   with Keq_r_0588 = 0.950614, Vmax_r_0588 = 8.76037, kmp_s_0400r_0588 = 1.71907, kmp_s_0763_br_0588 = 0.549, kmp_s_1122r_0588 = 0.549, kms_s_0446r_0588 = 1.09208, kms_s_0919r_0588 = 0.549
   GENE_ASSOCIATION:YHR025W
156. homoserine O-trans-acetylase: acetyl-CoA [intracellular] + L-homoserine [intracellular] <=> coenzyme A [intracellular] + O-acetyl-L-homoserine [intracellular]
   modifiers: acetyl-CoA [intracellular], coenzyme A [intracellular], L-homoserine [intracellular], O-acetyl-L-homoserine [intracellular]
   rate = intracellular * function_156(Keq_r_0589, Vmax_r_0589, intracellular, kmp_s_0514r_0589, kmp_s_1117r_0589, kms_s_0380r_0589, kms_s_0919r_0589, s_0380, s_0514, s_0919, s_1117)
   with Keq_r_0589 = 1.1, Vmax_r_0589 = 0.67221, kmp_s_0514r_0589 = 0.549, kmp_s_1117r_0589 = 0.549, kms_s_0380r_0589 = 0.549, kms_s_0919r_0589 = 0.549
   GENE_ASSOCIATION:YNL277W
157. hydroxymethylglutaryl CoA reductase: 3-hydroxy-3-methylglutaryl-CoA [intracellular] + 2 H+ [intracellular] + 2 NADPH [intracellular] <=> (R)-mevalonate [intracellular] + coenzyme A [intracellular] + 2 NADP(+) [intracellular]
   modifiers: (R)-mevalonate [intracellular], 3-hydroxy-3-methylglutaryl-CoA [intracellular], coenzyme A [intracellular], H+ [intracellular], NADP(+) [intracellular], NADPH [intracellular]
   rate = intracellular * function_157(Keq_r_0598, Vmax_r_0598, intracellular, kmp_s_0031r_0598, kmp_s_0514r_0598, kmp_s_1091r_0598, kms_s_0225r_0598, kms_s_0763_br_0598, kms_s_1096r_0598, s_0031, s_0225, s_0514, s_0763_b, s_1091, s_1096)
   with Keq_r_0598 = 2.00364, Vmax_r_0598 = 0.3762, kmp_s_0031r_0598 = 0.549, kmp_s_0514r_0598 = 0.549, kmp_s_1091r_0598 = 0.549, kms_s_0225r_0598 = 0.549, kms_s_0763_br_0598 = 0.549, kms_s_1096r_0598 = 0.549
   GENE_ASSOCIATION:(YLR450W or YML075C)
158. hydroxymethylglutaryl CoA synthase: acetoacetyl-CoA [intracellular] + acetyl-CoA [intracellular] + water [intracellular] <=> 3-hydroxy-3-methylglutaryl-CoA [intracellular] + coenzyme A [intracellular] + H+ [intracellular]
   modifiers: 3-hydroxy-3-methylglutaryl-CoA [intracellular], acetoacetyl-CoA [intracellular], acetyl-CoA [intracellular], coenzyme A [intracellular], H+ [intracellular], water [intracellular]
   rate = intracellular * function_158(Keq_r_0599, Vmax_r_0599, intracellular, kmp_s_0225r_0599, kmp_s_0514r_0599, kmp_s_0763_br_0599, kms_s_0374r_0599, kms_s_0380r_0599, kms_s_1434_br_0599, s_0225, s_0374, s_0380, s_0514, s_0763_b, s_1434_b)
   with Keq_r_0599 = 1.1, Vmax_r_0599 = 0.3762, kmp_s_0225r_0599 = 0.549, kmp_s_0514r_0599 = 0.549, kmp_s_0763_br_0599 = 0.549, kms_s_0374r_0599 = 0.549, kms_s_0380r_0599 = 0.549, kms_s_1434_br_0599 = 0.549
   GENE_ASSOCIATION:YML126C
159. Imidazole-glycerol-3-phosphate synthase: 5-[(5-phospho-1-deoxy-D-ribulos-1-ylamino)methylideneamino]-1-(5-phospho-D-ribosyl)imidazole-4-carboxamide [intracellular] + L-glutamine [intracellular] <=> 5-amino-1-(5-phospho-D-ribosyl)imidazole-4-carboxamide [intracellular] + D-erythro-1-(imidazol-4-yl)glycerol 3-phosphate [intracellular] + H+ [intracellular] + L-glutamate [intracellular]
   modifiers: 5-[(5-phospho-1-deoxy-D-ribulos-1-ylamino)methylideneamino]-1-(5-phospho-D-ribosyl)imidazole-4-carboxamide [intracellular], 5-amino-1-(5-phospho-D-ribosyl)imidazole-4-carboxamide [intracellular], D-erythro-1-(imidazol-4-yl)glycerol 3-phosphate [intracellular], H+ [intracellular], L-glutamate [intracellular], L-glutamine [intracellular]
   rate = intracellular * function_159(Keq_r_0604, Vmax_r_0604, intracellular, kmp_s_0317r_0604, kmp_s_0532r_0604, kmp_s_0763_br_0604, kmp_s_0899r_0604, kms_s_0315r_0604, kms_s_0907r_0604, s_0315, s_0317, s_0532, s_0763_b, s_0899, s_0907)
   with Keq_r_0604 = 0.331541, Vmax_r_0604 = 0.871524, kmp_s_0317r_0604 = 0.549, kmp_s_0532r_0604 = 0.549, kmp_s_0763_br_0604 = 0.549, kmp_s_0899r_0604 = 0.549, kms_s_0315r_0604 = 0.549, kms_s_0907r_0604 = 0.549
   GENE_ASSOCIATION:YBR248C
160. imidazoleglycerol-phosphate dehydratase: D-erythro-1-(imidazol-4-yl)glycerol 3-phosphate [intracellular] <=> 3-(imidazol-4-yl)-2-oxopropyl dihydrogen phosphate [intracellular] + water [intracellular]
   modifiers: 3-(imidazol-4-yl)-2-oxopropyl dihydrogen phosphate [intracellular], D-erythro-1-(imidazol-4-yl)glycerol 3-phosphate [intracellular], water [intracellular]
   rate = intracellular * function_160(Keq_r_0605, Vmax_r_0605, intracellular, kmp_s_0212r_0605, kmp_s_1434_br_0605, kms_s_0532r_0605, s_0212, s_0532, s_1434_b)
   with Keq_r_0605 = 0.6039, Vmax_r_0605 = 0.229349, kmp_s_0212r_0605 = 0.549, kmp_s_1434_br_0605 = 0.549, kms_s_0532r_0605 = 0.549
   GENE_ASSOCIATION:YOR202W
161. IMP cyclohydrolase: 5-formamido-1-(5-phospho-D-ribosyl)imidazole-4-carboxamide [intracellular] <=> IMP [intracellular] + water [intracellular]
   modifiers: 5-formamido-1-(5-phospho-D-ribosyl)imidazole-4-carboxamide [intracellular], IMP [intracellular], water [intracellular]
   rate = intracellular * function_161(Keq_r_0606, Vmax_r_0606, intracellular, kmp_s_0816r_0606, kmp_s_1434_br_0606, kms_s_0325r_0606, s_0325, s_0816, s_1434_b)
   with Keq_r_0606 = 0.6039, Vmax_r_0606 = 0.560996, kmp_s_0816r_0606 = 0.549, kmp_s_1434_br_0606 = 0.549, kms_s_0325r_0606 = 0.549
   GENE_ASSOCIATION:(YLR028C or YMR120C)
162. IMP dehydrogenase: IMP [intracellular] + NAD(+) [intracellular] + water [intracellular] <=> 5'-xanthylic acid [intracellular] + H+ [intracellular] + NADH [intracellular]
   modifiers: 5'-xanthylic acid [intracellular], H+ [intracellular], IMP [intracellular], NAD(+) [intracellular], NADH [intracellular], water [intracellular]
   rate = intracellular * function_162(Keq_r_0607, Vmax_r_0607, intracellular, kmp_s_0306r_0607, kmp_s_0763_br_0607, kmp_s_1087r_0607, kms_s_0816r_0607, kms_s_1082r_0607, kms_s_1434_br_0607, s_0306, s_0763_b, s_0816, s_1082, s_1087, s_1434_b)
   with Keq_r_0607 = 0.063468, Vmax_r_0607 = 0.501598, kmp_s_0306r_0607 = 0.549, kmp_s_0763_br_0607 = 0.549, kmp_s_1087r_0607 = 0.0867353, kms_s_0816r_0607 = 0.549, kms_s_1082r_0607 = 1.50326, kms_s_1434_br_0607 = 0.549
   GENE_ASSOCIATION:(YHR216W or YLR432W)
163. indole-3-glycerol-phosphate synthase: 1-(2-carboxyphenylamino)-1-deoxy-D-ribulose 5-phosphate [intracellular] + H+ [intracellular] <=> 1-C-(indol-3-yl)glycerol 3-phosphate [intracellular] + carbon dioxide [intracellular] + water [intracellular]
   modifiers: 1-(2-carboxyphenylamino)-1-deoxy-D-ribulose 5-phosphate [intracellular], 1-C-(indol-3-yl)glycerol 3-phosphate [intracellular], carbon dioxide [intracellular], H+ [intracellular], water [intracellular]
   rate = intracellular * function_163(Keq_r_0608, Vmax_r_0608, intracellular, kmp_s_0088r_0608, kmp_s_0470r_0608, kmp_s_1434_br_0608, kms_s_0078r_0608, kms_s_0763_br_0608, s_0078, s_0088, s_0470, s_0763_b, s_1434_b)
   with Keq_r_0608 = 1.1, Vmax_r_0608 = 0.187549, kmp_s_0088r_0608 = 0.549, kmp_s_0470r_0608 = 1, kmp_s_1434_br_0608 = 0.549, kms_s_0078r_0608 = 0.549, kms_s_0763_br_0608 = 0.549
   GENE_ASSOCIATION:YKL211C
164. inorganic diphosphatase: diphosphate [intracellular] + water [intracellular] <=> H+ [intracellular] + 2 phosphate [intracellular]
   modifiers: diphosphate [intracellular], H+ [intracellular], phosphate [intracellular], water [intracellular]
   rate = intracellular * function_164(Keq_r_0610, Vmax_r_0610, intracellular, kmp_s_0763_br_0610, kmp_s_1207r_0610, kms_s_0605r_0610, kms_s_1434_br_0610, s_0605, s_0763_b, s_1207, s_1434_b)
   with Keq_r_0610 = 0.6039, Vmax_r_0610 = 3.2032, kmp_s_0763_br_0610 = 0.549, kmp_s_1207r_0610 = 0.549, kms_s_0605r_0610 = 0.549, kms_s_1434_br_0610 = 0.549
   GENE_ASSOCIATION:YBR011C or YMR267W
165. inositolphosphotransferase: 1D-myo-inositol 1-phosphate [intracellular] + mannosylinositol phosphorylceramide [intracellular] <=> inositol phosphomannosylinositol phosphoceramide [intracellular]
   modifiers: 1D-myo-inositol 1-phosphate [intracellular], inositol phosphomannosylinositol phosphoceramide [intracellular], mannosylinositol phosphorylceramide [intracellular]
   rate = intracellular * function_165(Keq_r_0618, Vmax_r_0618, intracellular, kmp_s_0824r_0618, kms_s_0128r_0618, kms_s_1013r_0618, s_0128, s_0824, s_1013)
   with Keq_r_0618 = 2.00364, Vmax_r_0618 = 0.00127051, kmp_s_0824r_0618 = 0.549, kms_s_0128r_0618 = 0.549, kms_s_1013r_0618 = 0.549
   GENE_ASSOCIATION:YDR072C
166. IPC synthase: 1D-myo-inositol 1-phosphate [intracellular] + N-(24-hydroxytetracosanyl)sphinganine [intracellular] <=> inositol-P-ceramide B [intracellular]
   modifiers: 1D-myo-inositol 1-phosphate [intracellular], inositol-P-ceramide B [intracellular], N-(24-hydroxytetracosanyl)sphinganine [intracellular]
   rate = intracellular * function_166(Keq_r_0621, Vmax_r_0621, intracellular, kmp_s_0828r_0621, kms_s_0128r_0621, kms_s_1060r_0621, s_0128, s_0828, s_1060)
   with Keq_r_0621 = 2.00364, Vmax_r_0621 = 0.00127051, kmp_s_0828r_0621 = 0.549, kms_s_0128r_0621 = 0.549, kms_s_1060r_0621 = 0.549
   GENE_ASSOCIATION:YKL004W
167. isocitrate dehydrogenase (NADP): isocitrate(3-) [intracellular] + NADP(+) [intracellular] <=> 2-oxoglutarate [intracellular] + carbon dioxide [intracellular] + NADPH [intracellular]
   modifiers: 2-oxoglutarate [intracellular], carbon dioxide [intracellular], isocitrate(3-) [intracellular], NADP(+) [intracellular], NADPH [intracellular]
   rate = intracellular * function_167(Keq_r_0630, Vmax_r_0630, intracellular, kmp_s_0185r_0630, kmp_s_0470r_0630, kmp_s_1096r_0630, kms_s_0847r_0630, kms_s_1091r_0630, s_0185, s_0470, s_0847, s_1091, s_1096)
   with Keq_r_0630 = 1.1, Vmax_r_0630 = 6.98167, kmp_s_0185r_0630 = 0.549, kmp_s_0470r_0630 = 1, kmp_s_1096r_0630 = 0.549, kms_s_0847r_0630 = 0.549, kms_s_1091r_0630 = 0.549
   GENE_ASSOCIATION:YLR174W or YDL066W or YNL009W
168. isocitrate lyase: isocitrate(3-) [intracellular] <=> glyoxylate [intracellular] + succinate(2-) [intracellular]
   modifiers: glyoxylate [intracellular], isocitrate(3-) [intracellular], succinate(2-) [intracellular]
   rate = intracellular * function_168(Keq_r_0633, Vmax_r_0633, intracellular, kmp_s_0749r_0633, kmp_s_1338r_0633, kms_s_0847r_0633, s_0749, s_0847, s_1338)
   with Keq_r_0633 = 0.6039, Vmax_r_0633 = 1.22649, kmp_s_0749r_0633 = 0.549, kmp_s_1338r_0633 = 0.549, kms_s_0847r_0633 = 0.549
   GENE_ASSOCIATION:YER065C
169. isoleucine transaminase: (S)-3-methyl-2-oxopentanoate [intracellular] + L-glutamate [intracellular] <=> 2-oxoglutarate [intracellular] + L-isoleucine [intracellular]
   modifiers: (S)-3-methyl-2-oxopentanoate [intracellular], 2-oxoglutarate [intracellular], L-glutamate [intracellular], L-isoleucine [intracellular]
   rate = intracellular * function_169(Keq_r_0634, Vmax_r_0634, intracellular, kmp_s_0185r_0634, kmp_s_0920r_0634, kms_s_0058r_0634, kms_s_0899r_0634, s_0058, s_0185, s_0899, s_0920)
   with Keq_r_0634 = 1.1, Vmax_r_0634 = 0.73304, kmp_s_0185r_0634 = 0.549, kmp_s_0920r_0634 = 0.549, kms_s_0058r_0634 = 0.549, kms_s_0899r_0634 = 0.549
   GENE_ASSOCIATION:YJR148W or YHR208W
170. isopentenyl-diphosphate D-isomerase: isopentenyl diphosphate [intracellular] <=> prenyl diphosphate [intracellular]
   modifiers: isopentenyl diphosphate [intracellular], prenyl diphosphate [intracellular]
   rate = intracellular * function_170(Keq_r_0638, Vmax_r_0638, intracellular, kmp_s_1257r_0638, kms_s_0850r_0638, s_0850, s_1257)
   with Keq_r_0638 = 1.1, Vmax_r_0638 = 0.025113, kmp_s_1257r_0638 = 0.549, kms_s_0850r_0638 = 0.549
   GENE_ASSOCIATION:YPL117C
171. ketol-acid reductoisomerase (2-aceto-2-hydroxybutanoate): (S)-2-acetyl-2-hydroxybutanoate [intracellular] + H+ [intracellular] + NADPH [intracellular] <=> (2R,3R)-2,3-dihydroxy-3-methylpentanoate [intracellular] + NADP(+) [intracellular]
   modifiers: (2R,3R)-2,3-dihydroxy-3-methylpentanoate [intracellular], (S)-2-acetyl-2-hydroxybutanoate [intracellular], H+ [intracellular], NADP(+) [intracellular], NADPH [intracellular]
   rate = intracellular * function_171(Keq_r_0640, Vmax_r_0640, intracellular, kmp_s_0007r_0640, kmp_s_1091r_0640, kms_s_0042r_0640, kms_s_0763_br_0640, kms_s_1096r_0640, s_0007, s_0042, s_0763_b, s_1091, s_1096)
   with Keq_r_0640 = 2.00364, Vmax_r_0640 = 1.15192, kmp_s_0007r_0640 = 0.549, kmp_s_1091r_0640 = 0.549, kms_s_0042r_0640 = 0.549, kms_s_0763_br_0640 = 0.549, kms_s_1096r_0640 = 0.549
   GENE_ASSOCIATION:YLR355C
172. L-alanine transaminase: L-glutamate [intracellular] + pyruvate [intracellular] <=> 2-oxoglutarate [intracellular] + L-alanine [intracellular]
   modifiers: 2-oxoglutarate [intracellular], L-alanine [intracellular], L-glutamate [intracellular], pyruvate [intracellular]
   rate = intracellular * function_172(Keq_r_0647, Vmax_r_0647, intracellular, kmp_s_0185r_0647, kmp_s_0863r_0647, kms_s_0899r_0647, kms_s_1277r_0647, s_0185, s_0863, s_0899, s_1277)
   with Keq_r_0647 = 9.96691, Vmax_r_0647 = 3.2494, kmp_s_0185r_0647 = 0.549, kmp_s_0863r_0647 = 0.549, kms_s_0899r_0647 = 0.549, kms_s_1277r_0647 = 0.0605905
   GENE_ASSOCIATION:YLR089C
173. L-aminoadipate-semialdehyde dehydrogenase (NADH): ATP [intracellular] + H+ [intracellular] + L-2-aminoadipate(2-) [intracellular] + NADH [intracellular] <=> AMP [intracellular] + diphosphate [intracellular] + L-allysine [intracellular] + NAD(+) [intracellular]
   modifiers: AMP [intracellular], ATP [intracellular], diphosphate [intracellular], H+ [intracellular], L-2-aminoadipate(2-) [intracellular], L-allysine [intracellular], NAD(+) [intracellular], NADH [intracellular]
   rate = intracellular * function_173(Keq_r_0650, Vmax_r_0650, intracellular, kmp_s_0434r_0650, kmp_s_0605r_0650, kmp_s_0867r_0650, kmp_s_1082r_0650, kms_s_0446r_0650, kms_s_0763_br_0650, kms_s_0861r_0650, kms_s_1087r_0650, s_0434, s_0446, s_0605, s_0763_b, s_0861, s_0867, s_1082, s_1087)
   with Keq_r_0650 = 21.9885, Vmax_r_0650 = 4.53532, kmp_s_0434r_0650 = 1.25956, kmp_s_0605r_0650 = 0.549, kmp_s_0867r_0650 = 0.549, kmp_s_1082r_0650 = 1.50326, kms_s_0446r_0650 = 1.09208, kms_s_0763_br_0650 = 0.549, kms_s_0861r_0650 = 0.549, kms_s_1087r_0650 = 0.0867353
   GENE_ASSOCIATION:(YBR115C and YGL154C)
174. L-glutamate 5-semialdehyde dehydratase: L-glutamic 5-semialdehyde [intracellular] <=> 1-pyrroline-5-carboxylate [intracellular] + H+ [intracellular] + water [intracellular]
   modifiers: 1-pyrroline-5-carboxylate [intracellular], H+ [intracellular], L-glutamic 5-semialdehyde [intracellular], water [intracellular]
   rate = intracellular * function_174(Keq_r_0657, Vmax_r_0657, intracellular, kmp_s_0120r_0657, kmp_s_0763_br_0657, kmp_s_1434_br_0657, kms_s_0905r_0657, s_0120, s_0763_b, s_0905, s_1434_b)
   with Keq_r_0657 = 0.331541, Vmax_r_0657 = 0.706853, kmp_s_0120r_0657 = 0.549, kmp_s_0763_br_0657 = 0.549, kmp_s_1434_br_0657 = 0.549, kms_s_0905r_0657 = 0.549
   GENE_ASSOCIATION:
175. L-hydroxyproline dehydrogenase (NADP): NADP(+) [intracellular] + trans-4-hydroxy-L-proline [intracellular] <=> 1-pyrroline-3-hydroxy-5-carboxylic acid [intracellular] + 2 H+ [intracellular] + NADPH [intracellular]
   modifiers: 1-pyrroline-3-hydroxy-5-carboxylic acid [intracellular], H+ [intracellular], NADP(+) [intracellular], NADPH [intracellular], trans-4-hydroxy-L-proline [intracellular]
   rate = intracellular * function_175(Keq_r_0660, Vmax_r_0660, intracellular, kmp_s_0118r_0660, kmp_s_0763_br_0660, kmp_s_1096r_0660, kms_s_1091r_0660, kms_s_1379r_0660, s_0118, s_0763_b, s_1091, s_1096, s_1379)
   with Keq_r_0660 = 0.331541, Vmax_r_0660 = 3.30329, kmp_s_0118r_0660 = 0.549, kmp_s_0763_br_0660 = 0.549, kmp_s_1096r_0660 = 0.549, kms_s_1091r_0660 = 0.549, kms_s_1379r_0660 = 0.549
   GENE_ASSOCIATION:YHR037W
176. L-hydroxyproline reductase (NAD): 1-pyrroline-3-hydroxy-5-carboxylic acid [intracellular] + 2 H+ [intracellular] + NADH [intracellular] <=> NAD(+) [intracellular] + trans-4-hydroxy-L-proline [intracellular]
   modifiers: 1-pyrroline-3-hydroxy-5-carboxylic acid [intracellular], H+ [intracellular], NAD(+) [intracellular], NADH [intracellular], trans-4-hydroxy-L-proline [intracellular]
   rate = intracellular * function_176(Keq_r_0661, Vmax_r_0661, intracellular, kmp_s_1082r_0661, kmp_s_1379r_0661, kms_s_0118r_0661, kms_s_0763_br_0661, kms_s_1087r_0661, s_0118, s_0763_b, s_1082, s_1087, s_1379)
   with Keq_r_0661 = 63.2537, Vmax_r_0661 = 3.30332, kmp_s_1082r_0661 = 1.50326, kmp_s_1379r_0661 = 0.549, kms_s_0118r_0661 = 0.549, kms_s_0763_br_0661 = 0.549, kms_s_1087r_0661 = 0.0867353
   GENE_ASSOCIATION:YER023W
177. L-threonine deaminase: L-threonine [intracellular] <=> 2-oxobutanoate [intracellular] + ammonium [intracellular]
   modifiers: 2-oxobutanoate [intracellular], ammonium [intracellular], L-threonine [intracellular]
   rate = intracellular * function_177(Keq_r_0667, Vmax_r_0667, intracellular, kmp_s_0183r_0667, kmp_s_0430r_0667, kms_s_0949r_0667, s_0183, s_0430, s_0949)
   with Keq_r_0667 = 0.331541, Vmax_r_0667 = 0.196349, kmp_s_0183r_0667 = 0.549, kmp_s_0430r_0667 = 0.549, kms_s_0949r_0667 = 1
   GENE_ASSOCIATION:YCL064C or YER086W
178. lanosterol synthase: (S)-2,3-epoxysqualene [intracellular] <=> lanosterol [intracellular]
   modifiers: (S)-2,3-epoxysqualene [intracellular], lanosterol [intracellular]
   rate = intracellular * function_178(Keq_r_0673, Vmax_r_0673, intracellular, kmp_s_0963r_0673, kms_s_0040r_0673, s_0040, s_0963)
   with Keq_r_0673 = 1.1, Vmax_r_0673 = 0.01254, kmp_s_0963r_0673 = 0.549, kms_s_0040r_0673 = 0.549
   GENE_ASSOCIATION:YHR072W
179. leucine transaminase: 4-methyl-2-oxopentanoate [intracellular] + L-glutamate [intracellular] <=> 2-oxoglutarate [intracellular] + L-leucine [intracellular]
   modifiers: 2-oxoglutarate [intracellular], 4-methyl-2-oxopentanoate [intracellular], L-glutamate [intracellular], L-leucine [intracellular]
   rate = intracellular * function_179(Keq_r_0674, Vmax_r_0674, intracellular, kmp_s_0185r_0674, kmp_s_0925r_0674, kms_s_0297r_0674, kms_s_0899r_0674, s_0185, s_0297, s_0899, s_0925)
   with Keq_r_0674 = 1.1, Vmax_r_0674 = 1.0703, kmp_s_0185r_0674 = 0.549, kmp_s_0925r_0674 = 0.549, kms_s_0297r_0674 = 0.549, kms_s_0899r_0674 = 0.549
   GENE_ASSOCIATION:YJR148W or YHR208W
180. malate dehydrogenase: H+ [intracellular] + NADH [intracellular] + oxaloacetate(2-) [intracellular] <=> (S)-malate(2-) [intracellular] + NAD(+) [intracellular]
   modifiers: (S)-malate(2-) [intracellular], H+ [intracellular], NAD(+) [intracellular], NADH [intracellular], oxaloacetate(2-) [intracellular]
   rate = intracellular * function_180(Keq_r_0688, Vmax_r_0688, intracellular, kmp_s_0069r_0688, kmp_s_1082r_0688, kms_s_0763_br_0688, kms_s_1087r_0688, kms_s_1156r_0688, s_0069, s_0763_b, s_1082, s_1087, s_1156)
   with Keq_r_0688 = 34.7263, Vmax_r_0688 = 4.58593, kmp_s_0069r_0688 = 0.549, kmp_s_1082r_0688 = 1.50326, kms_s_0763_br_0688 = 0.549, kms_s_1087r_0688 = 0.0867353, kms_s_1156r_0688 = 0.549
   GENE_ASSOCIATION:YOL126C or YKL085W or YDL078C
181. mannose-1-phosphate guanylyltransferase: D-mannose 1-phosphate [intracellular] + GTP [intracellular] + H+ [intracellular] <=> diphosphate [intracellular] + GDP-alpha-D-mannose [intracellular]
   modifiers: D-mannose 1-phosphate [intracellular], diphosphate [intracellular], GDP-alpha-D-mannose [intracellular], GTP [intracellular], H+ [intracellular]
   rate = intracellular * function_181(Keq_r_0697, Vmax_r_0697, intracellular, kmp_s_0605r_0697, kmp_s_0710r_0697, kms_s_0553r_0697, kms_s_0755r_0697, kms_s_0763_br_0697, s_0553, s_0605, s_0710, s_0755, s_0763_b)
   with Keq_r_0697 = 2.00364, Vmax_r_0697 = 5.51762, kmp_s_0605r_0697 = 0.549, kmp_s_0710r_0697 = 0.549, kms_s_0553r_0697 = 0.549, kms_s_0755r_0697 = 0.549, kms_s_0763_br_0697 = 0.549
   GENE_ASSOCIATION:YDL055C
182. mannose-6-phosphate isomerase: D-fructose 6-phosphate [intracellular] <=> D-mannose 6-phosphate [intracellular]
   modifiers: D-fructose 6-phosphate [intracellular], D-mannose 6-phosphate [intracellular]
   rate = intracellular * function_182(Keq_r_0698, Vmax_r_0698, intracellular, kmp_s_0554r_0698, kms_s_0539r_0698, s_0539, s_0554)
   with Keq_r_0698 = 5.77591, Vmax_r_0698 = 1.5048, kmp_s_0554r_0698 = 0.549, kms_s_0539r_0698 = 0.104555
   GENE_ASSOCIATION:YER003C
183. methenyltetrahydrifikate cyclohydrolase: (6R)-5,10-methenyltetrahydrofolic acid [intracellular] + water [intracellular] <=> 10-formyltetrahydrofolic acid [intracellular] + H+ [intracellular]
   modifiers: (6R)-5,10-methenyltetrahydrofolic acid [intracellular], 10-formyltetrahydrofolic acid [intracellular], H+ [intracellular], water [intracellular]
   rate = intracellular * function_183(Keq_r_0699, Vmax_r_0699, intracellular, kmp_s_0122r_0699, kmp_s_0763_br_0699, kms_s_0015r_0699, kms_s_1434_br_0699, s_0015, s_0122, s_0763_b, s_1434_b)
   with Keq_r_0699 = 1.1, Vmax_r_0699 = 1.2166, kmp_s_0122r_0699 = 0.549, kmp_s_0763_br_0699 = 0.549, kms_s_0015r_0699 = 0.549, kms_s_1434_br_0699 = 0.549
   GENE_ASSOCIATION:YBR084W or YGR204W
184. methionine adenosyltransferase: ATP [intracellular] + L-methionine [intracellular] + water [intracellular] <=> diphosphate [intracellular] + phosphate [intracellular] + S-adenosyl-L-methionine [intracellular]
   modifiers: ATP [intracellular], diphosphate [intracellular], L-methionine [intracellular], phosphate [intracellular], S-adenosyl-L-methionine [intracellular], water [intracellular]
   rate = intracellular * function_184(Keq_r_0701, Vmax_r_0701, intracellular, kmp_s_0605r_0701, kmp_s_1207r_0701, kmp_s_1293r_0701, kms_s_0446r_0701, kms_s_0933r_0701, kms_s_1434_br_0701, s_0446, s_0605, s_0933, s_1207, s_1293, s_1434_b)
   with Keq_r_0701 = 0.552982, Vmax_r_0701 = 0.141075, kmp_s_0605r_0701 = 0.549, kmp_s_1207r_0701 = 0.549, kmp_s_1293r_0701 = 0.549, kms_s_0446r_0701 = 1.09208, kms_s_0933r_0701 = 0.549, kms_s_1434_br_0701 = 0.549
   GENE_ASSOCIATION:(YDR502C or YLR180W)
185. methionine synthase: 5-methyltetrahydrofolate(2-) [intracellular] + L-homocysteine [intracellular] <=> 5,6,7,8-tetrahydrofolic acid [intracellular] + H+ [intracellular] + L-methionine [intracellular]
   modifiers: 5,6,7,8-tetrahydrofolic acid [intracellular], 5-methyltetrahydrofolate(2-) [intracellular], H+ [intracellular], L-homocysteine [intracellular], L-methionine [intracellular]
   rate = intracellular * function_185(Keq_r_0702, Vmax_r_0702, intracellular, kmp_s_0309r_0702, kmp_s_0763_br_0702, kmp_s_0933r_0702, kms_s_0328r_0702, kms_s_0917r_0702, s_0309, s_0328, s_0763_b, s_0917, s_0933)
   with Keq_r_0702 = 0.6039, Vmax_r_0702 = 0.439228, kmp_s_0309r_0702 = 0.549, kmp_s_0763_br_0702 = 0.549, kmp_s_0933r_0702 = 0.549, kms_s_0328r_0702 = 0.549, kms_s_0917r_0702 = 0.549
   GENE_ASSOCIATION:YER091C
186. methylenetetrahydrofolate dehydrogenase (NADP): 5,10-methylenetetrahydrofolate(2-) [intracellular] + NADP(+) [intracellular] <=> (6R)-5,10-methenyltetrahydrofolic acid [intracellular] + NADPH [intracellular]
   modifiers: (6R)-5,10-methenyltetrahydrofolic acid [intracellular], 5,10-methylenetetrahydrofolate(2-) [intracellular], NADP(+) [intracellular], NADPH [intracellular]
   rate = intracellular * function_186(Keq_r_0707, Vmax_r_0707, intracellular, kmp_s_0015r_0707, kmp_s_1096r_0707, kms_s_0307r_0707, kms_s_1091r_0707, s_0015, s_0307, s_1091, s_1096)
   with Keq_r_0707 = 1.1, Vmax_r_0707 = 1.2166, kmp_s_0015r_0707 = 0.549, kmp_s_1096r_0707 = 0.549, kms_s_0307r_0707 = 0.549, kms_s_1091r_0707 = 0.549
   GENE_ASSOCIATION:YGR204W or YBR084W
187. mevalonate kinase (ctp): (R)-mevalonate [intracellular] + CTP [intracellular] <=> (R)-5-phosphomevalonic acid [intracellular] + CDP [intracellular] + H+ [intracellular]
   modifiers: (R)-5-phosphomevalonic acid [intracellular], (R)-mevalonate [intracellular], CDP [intracellular], CTP [intracellular], H+ [intracellular]
   rate = intracellular * function_187(Keq_r_0712, Vmax_r_0712, intracellular, kmp_s_0022r_0712, kmp_s_0481r_0712, kmp_s_0763_br_0712, kms_s_0031r_0712, kms_s_0521r_0712, s_0022, s_0031, s_0481, s_0521, s_0763_b)
   with Keq_r_0712 = 0.6039, Vmax_r_0712 = 0.275879, kmp_s_0022r_0712 = 0.549, kmp_s_0481r_0712 = 0.549, kmp_s_0763_br_0712 = 0.549, kms_s_0031r_0712 = 0.549, kms_s_0521r_0712 = 0.549
   GENE_ASSOCIATION:YMR208W

This is Stanford2013 - Kinetic model of yeast metabolic network (regulation) (BioModels BIOMD0000000497).

Organism: Saccharomyces cerevisiae
Publication: PMID 24324546
Annotated as: GO:0008152, GO:1901576

Stanford2013 - Kinetic model of yeast metabolic network (standard)
Large-scale model construction based on a logical layering of data such as reaction fluxes, metabolite concentrations, and kinetic constants. This model is built with regulatory information.
This model is described in the article:
Systematic construction of kinetic models from genome-scale metabolic networks.
Stanford NJ, Lubitz T, Smallbone K, Klipp E, Mendes P, Liebermeister W.
PLoS ONE 2013; 8(11): e79195
Abstract:
The quantitative effects of environmental and genetic perturbations on metabolism can be studied in silico using kinetic models. We present a strategy for large-scale model construction based on a logical layering of data such as reaction fluxes, metabolite concentrations, and kinetic constants. The resulting models contain realistic standard rate laws and plausible parameters, adhere to the laws of thermodynamics, and reproduce a predefined steady state. These features have not been simultaneously achieved by previous workflows. We demonstrate the advantages and limitations of the workflow by translating the yeast consensus metabolic network into a kinetic model. Despite crudely selected data, the model shows realistic control behaviour, a stable dynamic, and realistic response to perturbations in extracellular glucose concentrations. The paper concludes by outlining how new data can continuously be fed into the workflow and how iterative model building can assist in directing experiments. (part 6 of 14)